MNXR152059: UDP-glucose:flavonol-3-O-glucoside 2''-O-beta-D-glucosyltransferase

Reaction: UDP + H(+) + Flavonol 3-O-beta-D-glucosyl-(1->2)-beta-D-glucoside = UDP-alpha-D-glucose + Flavonol 3-O-beta-D-glucoside
Mass and charge balanced.
Compounds:
- UDP (MNXM1102128; chebi:58223), C9H11N2O12P2, charge -3, SMILES O=C1C=CN([C@@H]2O[C@H](COP(=O)([O-])OP(=O)([O-])[O-])[C@@H](O)[C@H]2O)C(=O)N1
- H(+) (MNXM1; mnx:PROTON), H, charge 1, SMILES [H+]
- Flavonol 3-O-beta-D-glucosyl-(1->2)-beta-D-glucoside (MNXM733247; keggC:C15581), C27H30O13, charge 0, SMILES O=C1C2=CC=CC=C2OC(C2=CC=CC=C2)=C1O[C@@H]1O[C@H](CO)[C@@H](O)[C@H](O)[C@H]1O[C@@H]1O[C@H](CO)[C@@H](O)[C@H](O)[C@H]1O
- UDP-alpha-D-glucose (MNXM1364019; chebi:58885), C15H22N2O17P2, charge -2, SMILES O=C1C=CN([C@@H]2O[C@H](COP(=O)([O-])OP(=O)([O-])O[C@H]3O[C@H](CO)[C@@H](O)[C@H](O)[C@H]3O)[C@@H](O)[C@H]2O)C(=O)N1
- Flavonol 3-O-beta-D-glucoside (MNXM728228; keggC:C03946), C21H20O8, charge 0, SMILES O=C1C2=CC=CC=C2OC(C2=CC=CC=C2)=C1O[C@@H]1O[C@H](CO)[C@@H](O)[C@H](O)[C@H]1O
EC numbers: 2.4.1.239 (flavonol-3-O-glucoside glucosyltransferase)

The same reaction in each source database:
- KEGG R07339 (UDP-glucose:flavonol-3-O-glucoside 2''-O-beta-D-glucosyltransferase): UDP-glucose + Flavonol 3-O-beta-D-glucoside <=> UDP + Flavonol 3-O-beta-D-glucosyl-(1->2)-beta-D-glucoside
- ModelSEED rxn05080 (UDP-glucose:flavonol-3-O-glucoside 2''-O-beta-D-glucosyltransferase; R07339): UDP-glucose + Flavonol 3-O-D-glucoside = UDP + Flavonol 3-O-beta-D-glucosyl-(1->2)-beta-D-glucoside
